PSMC4 (proteasome 26S subunit, ATPase 4)
Homo sapiens, CollecTRI2

Regulator class: candidate transcription cofactor
Content: signed links from curated resources and from text mining of abstracts (ExTRI2); counts in brackets are statements of an increase or a decrease

Activated targets (1):
- CBX3 (chromobox 3): ExTRI2; PMID 37436074

Targets with no sign in the literature, given a positive sign by the database's default rules (1):
- EGFR (epidermal growth factor receptor): ExTRI2; PMID 37436074
